MNXR143401: Triacylglycerol lipase (yeast specific)

Reaction: 1 2 Diacylglycerol (yeast specific) + 2 decanoate + 27 hexadecanoate + 17 (9Z)-hexadecenoate + 9 (9Z,12Z)-octadecadienoate + 24 (9Z)-octadecenoate + 5 octadecanoate + 10 tetradecanoate + 6 dodecanoate = Triglyceride (yeast specific) + 100 H2O
Not balanced or not checked.
Compounds:
- 1 2 Diacylglycerol (yeast specific) (MNXM1012; biggM:12dgr_SC)
- decanoate (MNXM1043; chebi:27689), C10H19O2, charge -1, SMILES CCCCCCCCCC(=O)[O-]
- hexadecanoate (MNXM108; chebi:7896), C16H31O2, charge -1, SMILES CCCCCCCCCCCCCCCC(=O)[O-]
- (9Z)-hexadecenoate (MNXM1107900; chebi:32372), C16H29O2, charge -1, SMILES CCCCCC/C=C\CCCCCCCC(=O)[O-]
- (9Z,12Z)-octadecadienoate (MNXM1108069; chebi:30245), C18H31O2, charge -1, SMILES CCCCC/C=C\C/C=C\CCCCCCCC(=O)[O-]
- (9Z)-octadecenoate (MNXM1364393; chebi:30823), C18H33O2, charge -1, SMILES CCCCCCCC/C=C\CCCCCCCC(=O)[O-]
- octadecanoate (MNXM236; chebi:25629), C18H35O2, charge -1, SMILES CCCCCCCCCCCCCCCCCC(=O)[O-]
- tetradecanoate (MNXM314; chebi:30807), C14H27O2, charge -1, SMILES CCCCCCCCCCCCCC(=O)[O-]
- dodecanoate (MNXM402; chebi:18262), C12H23O2, charge -1, SMILES CCCCCCCCCCCC(=O)[O-]
- Triglyceride (yeast specific) (MNXM93970; biggM:triglyc_SC)
- H2O (WATER; mnx:WATER), H2O, charge 0, SMILES [H]O[H]

The same reaction in each source database:
- BiGG TAGL_SC (Triacylglycerol lipase (yeast specific)): 0.02 Decanoate (n-C10:0) + 0.06 Dodecanoate (n-C12:0) + H+ + 0.27 Hexadecanoate (n-C16:0) + 0.17 Hexadecenoate (n-C16:1) + 0.05 Octadecanoate (n-C18:0) + 0.24 Octadecenoate (n-C18:1) + 0.1 Tetradecanoate (n-C14:0) + 0.01 1 2 Diacylglycerol  yeast specific C3540H6644O500 + 0.09 Octadecadienoate  n C182  C18H31O2 = H2O H2O + 0.01 Triglyceride  yeast specific C5160H9566O600
